One subsystem of Koduru2022 - Lactobacillus casei BL23 (BioModels MODEL2210190002), a genome-scale metabolic model of Lacticaseibacillus casei BL23: 11 reactions and 14 genes.

1. 2-dehydro-3-deoxygluconokinase, EC 2.7.1.45
   2-Dehydro-3-deoxy-D-gluconate + ATP => 2-Dehydro-3-deoxy-D-gluconate 6-phosphate + ADP + H+  (cytoplasm)
   Genes: COBRAProtein167 [LCABL_RS01095]

2. gluconokinase, EC 2.7.1.12
   ATP + D-Gluconate => 6-Phospho-D-gluconate + ADP + H+  (cytoplasm)
   Genes: COBRAProtein301 [LCABL_RS01140]

3. phosphogluconate dehydrogenase
   6-Phospho-D-gluconate + Nicotinamide adenine dinucleotide => CO2 + Nicotinamide adenine dinucleotide - reduced + D-Ribulose 5-phosphate  (cytoplasm)
   Genes: COBRAProtein300 [LCABL_RS09275]

4. ribose-5-phosphate isomerase, EC 5.3.1.6
   alpha-D-Ribose 5-phosphate <=> D-Ribulose 5-phosphate  (cytoplasm)
   Genes: COBRAProtein487 [LCABL_RS14010] or COBRAProtein486 [LCABL_RS12175] or COBRAProtein488 [LCABL_RS14260]

5. ribokinase, EC 2.7.1.15
   ATP + D-Ribose => ADP + H+ + alpha-D-Ribose 5-phosphate  (cytoplasm)
   Genes: COBRAProtein480 [LCABL_RS11065] or COBRAProtein479 [LCABL_RS01615]

6. phosphoribosylpyrophosphate synthetase, EC 2.7.6.1
   ATP + alpha-D-Ribose 5-phosphate <=> AMP + H+ + 5-Phospho-alpha-D-ribose 1-diphosphate  (cytoplasm)
   Genes: COBRAProtein457 [LCABL_RS13430] or COBRAProtein458 [LCABL_RS15145]

7. transaldolase, EC 2.2.1.2
   Glyceraldehyde 3-phosphate + Sedoheptulose 7-phosphate <=> D-Erythrose 4-phosphate + D-Fructose 6-phosphate  (cytoplasm)
   Genes: COBRAProtein497 [LCABL_RS14180]

8. Sedoheptulose 1 7 bisphosphate D glyceraldehyde 3 phosphate lyase, EC 4.1.2.13
   Sedoheptulose 1,7-bisphosphate <=> Dihydroxyacetone phosphate + D-Erythrose 4-phosphate  (cytoplasm)
   Genes: COBRAProtein200 [LCABL_RS02480]

9. Deoxyribokinase, EC 2.7.1.15
   ATP + Deoxyribose => 2-Deoxy-D-ribose 5-phosphate + ADP + H+  (cytoplasm)
   Genes: COBRAProtein167 [LCABL_RS01095]

10. ATP Sedoheptulose 7 phosphate 1 phosphotransferase, EC 2.7.1.11
   Diphosphate + Sedoheptulose 7-phosphate <=> H+ + Phosphate + Sedoheptulose 1,7-bisphosphate  (cytoplasm)
   Genes: COBRAProtein409 [LCABL_RS07735]

11. L ribulose 5 phosphate 3 epimerase, EC 5.1.3.22
   L-Xylulose 5-phosphate <=> L-Ribulose 5-phosphate  (cytoplasm)
   Genes: COBRAProtein612 [LCABL_RS03620]

Subsystem: Pentose phosphate pathway